Possible Homo sapiens genes, matched automatically to the figure's text: TLR2, TLR1, TLR6, TLR4, TLR3, TLR7, TLR9, MAL, TLR8, MYD88, IRAK4, IRAK1, TRAF6, TRAF3, TANK, TBK1, IRF7, IRF3

Caption: TLR2 and TLR4 are present on the cell surface and recognize viral proteins. TLR3, TLR7, TLR8, and TLR9 are intracellular viral nucleic acid sensing TLRs that are localized in endosomes. Viral dsRNA, ssRNA, and unmethylated CpG DNA are recognized by TLR3, TLR7/8, and TLR9, respectively. Upon ligand recognition TLR2 along with TLR6 or TLR1 and TLR4 recruits an additional adaptor protein, MAL, to link the TIR domain to MyD88. All TLRs except TLR3 recruit MyD88. TLR4 also recruits the adapter protein TRIF, as does TLR3. To activate the TRIF-dependent pathway, TLR4 requires the bridging adaptor TRAM and its trafficking into endosomes. The MyD88-dependent and TRIF-dependent signaling complexes through a cascade of signaling events leading to the activation of several transcription factors including NF-κB, IRF3, and IRF7. NF-κB transcriptionally regulates the expression of inflammatory cytokines and chemokines while IRF3 and IRF7 control the transcription of of type I and type III IFN genes. Whereas in most cell types TLR2 signaling only results in NF-κB activation, in inflammatory monocytes and upon engagement of specific viral ligands such as vaccinia virus or MCMV TLR2 can traffick to endosomes where it results in IRF3/7 activation and type I IFN induction (not depicted).
Paper: Toll-like receptors in antiviral innate immunity. Sandra N. Lester, et al. J Mol Biol. ;426(6):1246-1264. PMC3943763, F1
Pathway figure: Toll-like receptors in antiviral innate immunity
